Organism: Parvibaculum lavamentivorans (strain DS-1 / DSM 13023 / NCIMB 13966)

Member: Ubiquinone biosynthesis O-methyltransferase, gene ubiG (Plav_1742), UniProt A7HTX8, EC 2.1.1.222, 2.1.1.64
  a 3-demethylubiquinol + S-adenosyl-L-methionine = a ubiquinol + S-adenosyl-L-homocysteine + H(+) [RHEA:44380]
  a 3-(all-trans-polyprenyl)benzene-1,2-diol + S-adenosyl-L-methionine = a 2-methoxy-6-(all-trans-polyprenyl)phenol + S-adenosyl-L-homocysteine + H(+) [RHEA:31411]
  Evidence for the pathway: by sequence model

Pathway: ubiquinone biosynthesis (cofactor biosynthesis) in Parvibaculum lavamentivorans (strain DS-1 / DSM 13023 / NCIMB 13966).
